# HisR regulon

Organism: Bryantella formatexigens DSM 14469
Source: RegPrecise 3
Regulator type: Transcription factor
Regulation mode: repressor
Size: 3 genes in 1 operons
Method: comparative genomics reconstruction; positions are relative to the first gene's start codon

Regulated operons:
- hisZ-hisG-hisD. Site: CACGGTACCACGCTAAAGTG at -109 (score 5.1). Genes: hisZ (BRYFOR_02963): ATP phosphoribosyltransferase regulatory subunit (EC 2.4.2.17); hisG (BRYFOR_02964): ATP phosphoribosyltransferase catalytic subunit (EC 2.4.2.17); hisD (BRYFOR_02965): Histidinol dehydrogenase (EC 1.1.1.23).

Biological process: Histidine biosynthesis
Effector: Histidine
Regulator family: TrpR
Regulator locus tag: BRYFOR_00847
Regulog: HisR - Clostridia-3
